# acetyl-CoA:(13S,14R)-1,13-dihydroxy-N-methylcanadine O-acetyltransferase
KEGG reaction R11689

[Equation]
(13S,14R)-1,13-Dihydroxy-cis-N-methylcanadine + Acetyl-CoA <=> (13S,14R)-13-O-Acetyl-1-hydroxy-cis-N-methylcanadine + CoA

[Compounds]
* CoA (C00010, C21H36N7O16P3S)
* Acetyl-CoA (C00024, C23H38N7O17P3S)
* (13S,14R)-1,13-Dihydroxy-cis-N-methylcanadine (C21587, C21H24NO6)
* (13S,14R)-13-O-Acetyl-1-hydroxy-cis-N-methylcanadine (C21588, C23H26NO7)

[Substrate-product pairs]
* (13S,14R)-1,13-Dihydroxy-cis-N-methylcanadine / (13S,14R)-13-O-Acetyl-1-hydroxy-cis-N-methylcanadine (RC00055)

[Pathways]
* Isoquinoline alkaloid biosynthesis (map00950)
* Metabolic pathways (map01100)
* Biosynthesis of secondary metabolites (map01110)

[Modules]
* Noscapine biosynthesis, (S)-reticuline => noscapine (M00946)

[Enzymes]
* (13S,14R)-1,13-dihydroxy-N-methylcanadine 13-O-acetyltransferase (EC 2.3.1.285)

[Orthologs]
* (13S,14R)-1,13-dihydroxy-N-methylcandine 13-O-acetyltransferase (AT1, K22095)
